A compound

Properties:
- Formula: C11H22N5O6P
- Exact mass: 351.1308
- Mol weight: 351.30

Reactions:
- Phosphonoacetaldehyde <=> this compound (R08884)

Pathways:
- Phosphonate and phosphinate metabolism (map00440)

This compound is Rhizocticin A.
KEGG compound C17944

Cross-references:
- CAS: 114301-25-6
- PubChem: 96024165
- ChEBI: 81400
- J-GLOBAL: J2.713.867E
